Pathway: flavonoid biosynthesis
Organism: Elaeagnus umbellata (Autumn olive) (Elaeagnus crispa)

Class: Secondary metabolite biosynthesis

Member: Chalcone--flavanone isomerase, gene CHI, UniProt O65333, EC 5.5.1.6
  a chalcone = a flavanone.
